CDC7 (cell division cycle 7 homolog (S. cerevisiae))
Signalling relations curated in SPIKE. Organism: Homo sapiens.

Member of: DDK (complex)
Downstream: CDC7 activates (+) MCM2 by phosphorylation [Tsuji 2006, PMID 16899510]
Interacts with: MCM3 (Y2H) [PMID 15232106, 17145710]; ORC6 (Y2H) [PMID 15232106, 17145710]; MCM10 (Y2H) [PMID 15232106, 17145710]; CDKN1A (Y2H) [PMID 15232106, 17145710]; CDKN2A (Y2H) [PMID 15232106, 17145710]; CDK4 (Y2H) [PMID 15232106, 17145710]; ORC5 (Y2H) [PMID 15232106, 17145710]; CHAF1A (IP) [PMID 16826239]